A KEGG organism pathway
Organism: Homo sapiens (human) (Eukaryotes > Animals > Mammals > Primates)

Reaction sequence 1:
1) Pyruvate + Thiamin diphosphate => 2-(alpha-Hydroxyethyl)thiamine diphosphate. Pyruvate + Thiamin diphosphate <=> 2-(alpha-Hydroxyethyl)thiamine diphosphate + CO2 (R00014, EC 1.2.4.1). Catalysed by pyruvate dehydrogenase E1 component subunit alpha: PDHA1 (5160), PDHA2 (5161); pyruvate dehydrogenase E1 component subunit beta: PDHB (5162).
2) 2-(alpha-Hydroxyethyl)thiamine diphosphate + Enzyme N6-(lipoyl)lysine <=> [Dihydrolipoyllysine-residue acetyltransferase] S-acetyldihydrolipoyllysine + Thiamin diphosphate (R03270, EC 1.2.4.1). Catalysed by pyruvate dehydrogenase E1 component subunit alpha: PDHA1, PDHA2; pyruvate dehydrogenase E1 component subunit beta: PDHB.
3) [Dihydrolipoyllysine-residue acetyltransferase] S-acetyldihydrolipoyllysine => Acetyl-CoA + Enzyme N6-(dihydrolipoyl)lysine. Acetyl-CoA + Enzyme N6-(dihydrolipoyl)lysine <=> CoA + [Dihydrolipoyllysine-residue acetyltransferase] S-acetyldihydrolipoyllysine (R02569, EC 2.3.1.12). Catalysed by pyruvate dehydrogenase E2 component (dihydrolipoyllysine-residue acetyltransferase): DLAT (1737).
* Alternative to steps 1-3: Pyruvate => Acetyl-CoA. Pyruvate + CoA + NAD+ <=> Acetyl-CoA + CO2 + NADH + H+ (R00209, EC 1.2.1.104). Catalysed by pyruvate dehydrogenase E1 component subunit alpha: PDHA1, PDHA2; pyruvate dehydrogenase E1 component subunit beta: PDHB; dihydrolipoyl dehydrogenase: DLD (1738); pyruvate dehydrogenase E2 component (dihydrolipoyllysine-residue acetyltransferase): DLAT.
4) Enzyme N6-(dihydrolipoyl)lysine <=> Enzyme N6-(lipoyl)lysine. Enzyme N6-(dihydrolipoyl)lysine + NAD+ <=> Enzyme N6-(lipoyl)lysine + NADH + H+ (R07618, EC 1.8.1.4). Catalysed by dihydrolipoyl dehydrogenase: DLD.

Reaction sequence 2:
1) Octanoyl-[acp] => [Lipoyl-carrier protein E2]-N6-octanoyl-L-lysine. Octanoyl-[acp] + Lipoyl-carrier protein E2 <=> [Lipoyl-carrier protein E2]-N6-octanoyl-L-lysine + Acyl-carrier protein (R12427, EC 2.3.1.181). Catalysed by lipoyl(octanoyl) transferase: LIPT2 (387787); lipoyltransferase 1: LIPT1 (51601).
2) [Lipoyl-carrier protein E2]-N6-octanoyl-L-lysine => Enzyme N6-(dihydrolipoyl)lysine. [Lipoyl-carrier protein E2]-N6-octanoyl-L-lysine + [Fe-S] cluster scaffold protein carrying a [4Fe-4S]2+ cluster + 2 S-Adenosyl-L-methionine + 2 Reduced [2Fe-2S] ferredoxin + 8 H+ <=> Enzyme N6-(dihydrolipoyl)lysine + [Fe-S] cluster scaffold protein + 2 Hydrogen sulfide + 4 Fe2+ + 2 L-Methionine + 2 5'-Deoxyadenosine + 2 Oxidized [2Fe-2S] ferredoxin (R12423, EC 2.8.1.8). Catalysed by lipoyl synthase: LIAS (11019).
3) From the substrate of step 1: Octanoyl-[acp] => [Glycine cleavage system H]-N6-octanoyl-L-lysine. Octanoyl-[acp] + Glycine cleavage system H <=> [Glycine cleavage system H]-N6-octanoyl-L-lysine + Acyl-carrier protein (R12428, EC 2.3.1.181). Catalysed by lipoyl(octanoyl) transferase: LIPT2.
4) [Glycine cleavage system H]-N6-octanoyl-L-lysine => Dihydrolipoylprotein. [Glycine cleavage system H]-N6-octanoyl-L-lysine + [Fe-S] cluster scaffold protein carrying a [4Fe-4S]2+ cluster + 2 S-Adenosyl-L-methionine + 2 Reduced [2Fe-2S] ferredoxin + 8 H+ <=> Dihydrolipoylprotein + [Fe-S] cluster scaffold protein + 2 Hydrogen sulfide + 4 Fe2+ + 2 L-Methionine + 2 5'-Deoxyadenosine + 2 Oxidized [2Fe-2S] ferredoxin (R12424, EC 2.8.1.8). Catalysed by lipoyl synthase: LIAS.

Reaction sequence 3:
1) Glycine + Lipoylprotein <=> [Protein]-S8-aminomethyldihydrolipoyllysine + CO2 (R03425, EC 1.4.4.2). Catalysed by glycine cleavage system P protein (glycine dehydrogenase): GLDC (2731).
2) [Protein]-S8-aminomethyldihydrolipoyllysine + Tetrahydrofolate <=> Dihydrolipoylprotein + 5,10-Methylenetetrahydrofolate + Ammonia (R04125, EC 2.1.2.10). Catalysed by glycine cleavage system T protein (aminomethyltransferase): AMT (275).
3) Dihydrolipoylprotein <=> Lipoylprotein. Dihydrolipoylprotein + NAD+ <=> Lipoylprotein + NADH + H+ (R03815, EC 1.8.1.4). Catalysed by dihydrolipoyl dehydrogenase: DLD.
4) From the substrate of step 2: Glycine + Tetrahydrofolate => Ammonia + 5,10-Methylenetetrahydrofolate. Glycine + Tetrahydrofolate + NAD+ <=> 5,10-Methylenetetrahydrofolate + Ammonia + CO2 + NADH + H+ (R01221, EC 1.4.1.27). Catalysed by glycine cleavage system P protein (glycine dehydrogenase): GLDC; dihydrolipoyl dehydrogenase: DLD; glycine cleavage system T protein (aminomethyltransferase): AMT; glycine cleavage system H protein: GCSH (2653).

Further reactions:
* Dihydrolipoylprotein => Enzyme N6-(dihydrolipoyl)lysine. Dihydrolipoylprotein + Lipoyl-carrier protein E2 <=> Glycine cleavage system H + Enzyme N6-(dihydrolipoyl)lysine (R12432, EC 2.3.1.204). Catalysed by lipoyltransferase 1: LIPT1.
* Links Enzyme N6-(dihydrolipoyl)lysine + 2-Methylpropanoyl-CoA and [Dihydrolipoyllysine-residue (2-methylpropanoyl)transferase] S-(2-methylpropanoyl)dihydrolipoyllysine. 2-Methylpropanoyl-CoA + Enzyme N6-(dihydrolipoyl)lysine <=> CoA + [Dihydrolipoyllysine-residue (2-methylpropanoyl)transferase] S-(2-methylpropanoyl)dihydrolipoyllysine (R02662, EC 2.3.1.168). Catalysed by 2-oxoisovalerate dehydrogenase E2 component (dihydrolipoyl transacylase): DBT (1629).
* Links Enzyme N6-(dihydrolipoyl)lysine + (S)-2-Methylbutanoyl-CoA and [Dihydrolipoyllysine-residue (2-methylpropanoyl)transferase] S-(2-methylbutanoyl)dihydrolipoyllysine. (S)-2-Methylbutanoyl-CoA + Enzyme N6-(dihydrolipoyl)lysine <=> CoA + [Dihydrolipoyllysine-residue (2-methylpropanoyl)transferase] S-(2-methylbutanoyl)dihydrolipoyllysine (R03174, EC 2.3.1.168). Catalysed by 2-oxoisovalerate dehydrogenase E2 component (dihydrolipoyl transacylase): DBT.
* Links Enzyme N6-(dihydrolipoyl)lysine + 3-Methylbutanoyl-CoA and [Dihydrolipoyllysine-residue (2-methylpropanoyl)transferase] S-(3-methylbutanoyl)dihydrolipoyllysine. 3-Methylbutanoyl-CoA + Enzyme N6-(dihydrolipoyl)lysine <=> CoA + [Dihydrolipoyllysine-residue (2-methylpropanoyl)transferase] S-(3-methylbutanoyl)dihydrolipoyllysine (R04097, EC 2.3.1.168). Catalysed by 2-oxoisovalerate dehydrogenase E2 component (dihydrolipoyl transacylase): DBT.
* 2-Oxoglutarate + Thiamin diphosphate => 3-Carboxy-1-hydroxypropyl-ThPP. 2-Oxoglutarate + Thiamin diphosphate <=> 3-Carboxy-1-hydroxypropyl-ThPP + CO2 (R00621, EC 1.2.4.2). Catalysed by 2-oxoglutarate dehydrogenase E1 component: OGDH (4967), OGDHL (55753).
* 3-Carboxy-1-hydroxypropyl-ThPP + Enzyme N6-(lipoyl)lysine <=> [Dihydrolipoyllysine-residue succinyltransferase] S-succinyldihydrolipoyllysine + Thiamin diphosphate (R03316, EC 1.2.4.2). Catalysed by 2-oxoglutarate dehydrogenase E1 component: OGDH, OGDHL.
* Links Thiamin diphosphate + 3-Methyl-2-oxobutanoic acid and 2-Methyl-1-hydroxypropyl-ThPP. 3-Methyl-2-oxobutanoic acid + Thiamin diphosphate <=> 2-Methyl-1-hydroxypropyl-ThPP + CO2 (R07599, EC 1.2.4.4). Catalysed by 2-oxoisovalerate dehydrogenase E1 component subunit alpha: BCKDHA (593); 2-oxoisovalerate dehydrogenase E1 component subunit beta: BCKDHB (594).
* Links 2-Methyl-1-hydroxypropyl-ThPP + Enzyme N6-(lipoyl)lysine and Thiamin diphosphate + [Dihydrolipoyllysine-residue (2-methylpropanoyl)transferase] S-(2-methylpropanoyl)dihydrolipoyllysine. 2-Methyl-1-hydroxypropyl-ThPP + Enzyme N6-(lipoyl)lysine <=> [Dihydrolipoyllysine-residue (2-methylpropanoyl)transferase] S-(2-methylpropanoyl)dihydrolipoyllysine + Thiamin diphosphate (R07600, EC 1.2.4.4). Catalysed by 2-oxoisovalerate dehydrogenase E1 component subunit alpha: BCKDHA; 2-oxoisovalerate dehydrogenase E1 component subunit beta: BCKDHB.
* Links Thiamin diphosphate + 4-Methyl-2-oxopentanoate and 3-Methyl-1-hydroxybutyl-ThPP. 4-Methyl-2-oxopentanoate + Thiamin diphosphate <=> 3-Methyl-1-hydroxybutyl-ThPP + CO2 (R07601, EC 1.2.4.4). Catalysed by 2-oxoisovalerate dehydrogenase E1 component subunit alpha: BCKDHA; 2-oxoisovalerate dehydrogenase E1 component subunit beta: BCKDHB.
* Links 3-Methyl-1-hydroxybutyl-ThPP + Enzyme N6-(lipoyl)lysine and Thiamin diphosphate + [Dihydrolipoyllysine-residue (2-methylpropanoyl)transferase] S-(3-methylbutanoyl)dihydrolipoyllysine. 3-Methyl-1-hydroxybutyl-ThPP + Enzyme N6-(lipoyl)lysine <=> [Dihydrolipoyllysine-residue (2-methylpropanoyl)transferase] S-(3-methylbutanoyl)dihydrolipoyllysine + Thiamin diphosphate (R07602, EC 1.2.4.4). Catalysed by 2-oxoisovalerate dehydrogenase E1 component subunit alpha: BCKDHA; 2-oxoisovalerate dehydrogenase E1 component subunit beta: BCKDHB.
* Links Thiamin diphosphate + (S)-3-Methyl-2-oxopentanoic acid and 2-Methyl-1-hydroxybutyl-ThPP. (S)-3-Methyl-2-oxopentanoic acid + Thiamin diphosphate <=> 2-Methyl-1-hydroxybutyl-ThPP + CO2 (R07603, EC 1.2.4.4). Catalysed by 2-oxoisovalerate dehydrogenase E1 component subunit alpha: BCKDHA; 2-oxoisovalerate dehydrogenase E1 component subunit beta: BCKDHB.
* Links 2-Methyl-1-hydroxybutyl-ThPP + Enzyme N6-(lipoyl)lysine and Thiamin diphosphate + [Dihydrolipoyllysine-residue (2-methylpropanoyl)transferase] S-(2-methylbutanoyl)dihydrolipoyllysine. 2-Methyl-1-hydroxybutyl-ThPP + Enzyme N6-(lipoyl)lysine <=> [Dihydrolipoyllysine-residue (2-methylpropanoyl)transferase] S-(2-methylbutanoyl)dihydrolipoyllysine + Thiamin diphosphate (R07604, EC 1.2.4.4). Catalysed by 2-oxoisovalerate dehydrogenase E1 component subunit alpha: BCKDHA; 2-oxoisovalerate dehydrogenase E1 component subunit beta: BCKDHB.
* Thiamin diphosphate + 2-Oxoadipate => 4-Carboxy-1-hydroxybutyryl-ThPP. 2-Oxoadipate + Thiamin diphosphate <=> 4-Carboxy-1-hydroxybutyryl-ThPP + CO2 (R13166, EC 1.2.4.-). Catalysed by 2-oxoadipate dehydrogenase E1 component: DHTKD1 (55526).
* 4-Carboxy-1-hydroxybutyryl-ThPP + Enzyme N6-(lipoyl)lysine <=> [Dihydrolipoyllysine-residue succinyltransferase] S-glutaryldihydrolipoyllysine + Thiamin diphosphate (R13167, EC 1.2.4.-). Catalysed by 2-oxoadipate dehydrogenase E1 component: DHTKD1.
* [Dihydrolipoyllysine-residue succinyltransferase] S-glutaryldihydrolipoyllysine => Enzyme N6-(dihydrolipoyl)lysine + Glutaryl-CoA. Glutaryl-CoA + Enzyme N6-(dihydrolipoyl)lysine <=> CoA + [Dihydrolipoyllysine-residue succinyltransferase] S-glutaryldihydrolipoyllysine (R02571, EC 2.3.1.61). Catalysed by 2-oxoglutarate dehydrogenase E2 component (dihydrolipoamide succinyltransferase): DLST (1743).
* [Dihydrolipoyllysine-residue succinyltransferase] S-succinyldihydrolipoyllysine => Succinyl-CoA + Enzyme N6-(dihydrolipoyl)lysine. Succinyl-CoA + Enzyme N6-(dihydrolipoyl)lysine <=> CoA + [Dihydrolipoyllysine-residue succinyltransferase] S-succinyldihydrolipoyllysine (R02570, EC 2.3.1.61). Catalysed by 2-oxoglutarate dehydrogenase E2 component (dihydrolipoamide succinyltransferase): DLST.
* (R)-Lipoate => Lipoyl-AMP. ATP + (R)-Lipoate <=> Diphosphate + Lipoyl-AMP (R07770, EC 6.3.1.20). Catalysed by medium-chain acyl-CoA ligase / lipoate-activating enzyme: ACSM1 (116285).
* Lipoyl-AMP => Enzyme N6-(lipoyl)lysine. Lipoyl-AMP + Lipoyl-carrier protein E2 <=> Enzyme N6-(lipoyl)lysine + AMP (R12450). Catalysed by lipoyltransferase 1: LIPT1.

Compounds on the reference map, across all species:
CO2; Ammonia; Pyruvate; Acetyl-CoA; 2-Oxoglutarate; Glycine; Thiamin diphosphate; Succinyl-CoA; Tetrahydrofolate; 3-Methyl-2-oxobutanoic acid; 5,10-Methylenetetrahydrofolate; 4-Methyl-2-oxopentanoate; 2-Oxoadipate; Glutaryl-CoA; 2-Methylpropanoyl-CoA; (S)-3-Methyl-2-oxopentanoic acid; [Protein]-S8-aminomethyldihydrolipoyllysine; Octanoyl-CoA; Lipoylprotein; Dihydrolipoate; 3-Methylbutanoyl-CoA; Dihydrolipoylprotein; 2-(alpha-Hydroxyethyl)thiamine diphosphate; 3-Carboxy-1-hydroxypropyl-ThPP; Octanoyl-[acp]; [Dihydrolipoyllysine-residue succinyltransferase] S-glutaryldihydrolipoyllysine; Octanoic acid; Enzyme N6-(lipoyl)lysine; Enzyme N6-(dihydrolipoyl)lysine; 3-Methyl-1-hydroxybutyl-ThPP; [Dihydrolipoyllysine-residue (2-methylpropanoyl)transferase] S-(3-methylbutanoyl)dihydrolipoyllysine; 2-Methyl-1-hydroxypropyl-ThPP; [Dihydrolipoyllysine-residue (2-methylpropanoyl)transferase] S-(2-methylpropanoyl)dihydrolipoyllysine; 2-Methyl-1-hydroxybutyl-ThPP; [Dihydrolipoyllysine-residue (2-methylpropanoyl)transferase] S-(2-methylbutanoyl)dihydrolipoyllysine; (S)-2-Methylbutanoyl-CoA; Lipoyl-AMP; (R)-Lipoate; [Dihydrolipoyllysine-residue succinyltransferase] S-succinyldihydrolipoyllysine; [Dihydrolipoyllysine-residue acetyltransferase] S-acetyldihydrolipoyllysine; [Glycine cleavage system H]-N6-octanoyl-L-lysine; [Lipoyl-carrier protein E2]-N6-octanoyl-L-lysine; Dihydrolipoyl-AMP; 4-Carboxy-1-hydroxybutyryl-ThPP

Name of this pathway: Lipoic acid metabolism - Homo sapiens (human)
KEGG pathway hsa00785
Class: Metabolism > Metabolism of cofactors and vitamins

Modules complete in this genome:
* Glycine cleavage system (M00621)
* Pyruvate oxidation, pyruvate => acetyl-CoA (M00307)
* Lipoic acid biosynthesis, plants and bacteria, octanoyl-ACP => dihydrolipoyl-E2/H (M00881)
* Lipoic acid biosynthesis, eukaryotes, octanoyl-ACP => dihydrolipoyl-H (M00882)
* Lipoic acid biosynthesis, animals and bacteria, octanoyl-ACP => dihydrolipoyl-H => dihydrolipoyl-E2 (M00883)

Network elements:
* Lipoic acid biosynthesis (N01684)

Related pathways:
* Citrate cycle (TCA cycle); Fatty acid biosynthesis; Glycine, serine and threonine metabolism; Valine, leucine and isoleucine degradation; Lysine degradation; Pyruvate metabolism

References:
* Gunther S et al. Plasmodium falciparum possesses organelle-specific alpha-keto acid dehydrogenase complexes and lipoylation pathways. Biochem Soc Trans 33:977-80 (2005) doi:10.1042/BST20050977
* Fujiwara K et al. Purification, characterization, and cDNA cloning of lipoate-activating enzyme from bovine liver. J Biol Chem 276:28819-23 (2001) doi:10.1074/jbc.M101748200
* Yasuno R and Wada H. Biosynthesis of lipoic acid in Arabidopsis: cloning and characterization of the cDNA for lipoic acid synthase. Plant Physiol 118:935-43 (1998) PMID:9808738
* Gueguen V et al. Fatty acid and lipoic acid biosynthesis in higher plant mitochondria. J Biol Chem 275:5016-25 (2000) doi:10.1074/jbc.275.7.5016
* Wada M et al. Lipoic acid metabolism in Arabidopsis thaliana: cloning and characterization of a cDNA encoding lipoyltransferase. Plant Cell Physiol 42:650-6 (2001) doi:10.1093/pcp/pce081
* Morris TW et al. Identification of the gene encoding lipoate-protein ligase A of Escherichia coli. Molecular cloning and characterization of the lplA gene and gene product. J Biol Chem 269:16091-100 (1994) PMID:8206909
* Zhao X et al. Assembly of the covalent linkage between lipoic acid and its cognate enzymes. Chem Biol 10:1293-302 (2003) doi:10.1016/j.chembiol.2003.11.016
* Nesbitt NM et al. Expression, purification, and physical characterization of Escherichia coli lipoyl(octanoyl)transferase. Protein Expr Purif 39:269-82 (2005) doi:10.1016/j.pep.2004.10.021
* Solmonson A and DeBerardinis RJ. Lipoic acid metabolism and mitochondrial redox regulation. J Biol Chem 293:7522-7530 (2018) doi:10.1074/jbc.TM117.000259
* Cronan JE. Assembly of Lipoic Acid on Its Cognate Enzymes: an Extraordinary and Essential Biosynthetic Pathway. Microbiol Mol Biol Rev 80:429-50 (2016) doi:10.1128/MMBR.00073-15
* Mayr JA et al. Lipoic acid biosynthesis defects. J Inherit Metab Dis 37:553-63 (2014) doi:10.1007/s10545-014-9705-8
* Cao X et al. Protein moonlighting elucidates the essential human pathway catalyzing lipoic acid assembly on its cognate enzymes. Proc Natl Acad Sci U S A 115:E7063-E7072 (2018) doi:10.1073/pnas.1805862115
* Soreze Y et al. Mutations in human lipoyltransferase gene LIPT1 cause a Leigh disease with secondary deficiency for pyruvate and alpha-ketoglutarate dehydrogenase. Orphanet J Rare Dis 8:192 (2013) doi:10.1186/1750-1172-8-192
* Habarou F et al. Biallelic Mutations in LIPT2 Cause a Mitochondrial Lipoylation Defect Associated with Severe Neonatal Encephalopathy. Am J Hum Genet 101:283-290 (2017) doi:10.1016/j.ajhg.2017.07.001
* Spalding MD and Prigge ST. Lipoic acid metabolism in microbial pathogens. Microbiol Mol Biol Rev 74:200-28 (2010) doi:10.1128/MMBR.00008-10
* Guerra AJ et al. Crystal structure of lipoate-bound lipoate ligase 1, LipL1, from Plasmodium falciparum. Proteins 85:1777-1783 (2017) doi:10.1002/prot.25324
* Afanador GA et al. Redox-dependent lipoylation of mitochondrial proteins in Plasmodium falciparum. Mol Microbiol 94:156-71 (2014) doi:10.1111/mmi.12753
* Afanador GA et al. A novel lipoate attachment enzyme is shared by Plasmodium and Chlamydia species. Mol Microbiol 106:439-451 (2017) doi:10.1111/mmi.13776
* Storm J and Muller S. Lipoic acid metabolism of Plasmodium--a suitable drug target. Curr Pharm Des 18:3480-9 (2012) doi:10.2174/138161212801327266
* Gunther S et al. Apicoplast lipoic acid protein ligase B is not essential for Plasmodium falciparum. PLoS Pathog 3:e189 (2007) doi:10.1371/journal.ppat.0030189
* Wrenger C and Muller S. The human malaria parasite Plasmodium falciparum has distinct organelle-specific lipoylation pathways. Mol Microbiol 53:103-13 (2004) doi:10.1111/j.1365-2958.2004.04112.x
* Martin N et al. A novel two-gene requirement for the octanoyltransfer reaction of Bacillus subtilis lipoic acid biosynthesis. Mol Microbiol 80:335-49 (2011) doi:10.1111/j.1365-2958.2011.07597.x
* Christensen QH et al. A novel amidotransferase required for lipoic acid cofactor assembly in Bacillus subtilis. Mol Microbiol 80:350-63 (2011) doi:10.1111/j.1365-2958.2011.07598.x
